EC 1.14.13.24: 3-hydroxybenzoate 6-monooxygenase (BRENDA) (part 1 of 2)
Synonyms: 3-HBA-6-hydroxylase, 3-hydroxybenzoate 6-hydroxylase, 3-hydroxybenzoate-6-hydroxylase, 3-hydroxybenzoic acid-6-hydroxylase, 3HB6H, m-hydroxybenzoate 6-hydroxylase, MNX2, Mnx2p, NagX, NarX, Ncgl2923, oxygenase, 3-hydroxybenzoate 6-mono-, XlnD
KEGG pathways: Benzoate degradation; Microbial metabolism in diverse environments
MetaCyc pathways: 2,5-xylenol and 3,5-xylenol degradation; 3-chlorobenzoate degradation III (via gentisate); m-cresol degradation
BRENDA pathways: 3-phenylpropionate degradation

Protein:
- Pseudomonas aeruginosa, Pseudomonas aeruginosa T1, Burkholderia cepacia, Micrococcus sp., Klebsiella pneumoniae, Klebsiella pneumoniae M5a1, Rhodococcus erythropolis, Rhodococcus erythropolis S1, Rhodococcus jostii, Candida parapsilosis, Candida parapsilosis CDU1, Martelella sp. AD-3 [You 1977, Groseclose 1973, Wang 1987, Yu 1987, Rajasekharan 1990, Suarez 1995, Suemori 1995, Sumathi 1998, Sumathi 2000, Suresh 2001, Sucharitakul 2012, Montersino 2012, Sucharitakul 2013, Holesova 2011, Westphal 2021, Chen 2018]
- orf2, gene nagX; Polaromonas naphthalenivorans [Park 2007]
- Cgl3026 (Q8NLB6) (gene ncgl2923); Corynebacterium glutamicum, Corynebacterium glutamicum ATCC 13032 [Yang 2010]
- E7CYP8 (gene narX); Rhodococcus sp., Rhodococcus sp. NCIMB 12038 [Liu 2010]
- mhbM (Q5EXK1) (gene mhbM); Klebsiella oxytoca [Liu 2005]
- RHA1_ro01869 (Q0SFK6); Rhodococcus jostii [Montersino 2013, Sucharitakul 2016, Montersino 2017, Srisook 2014]
- xlnD (Q9F131) (gene xlnD, two isozymes I and II); Pseudomonas alcaligenes, Pseudomonas alcaligenes P25X [Gao 2005]

Reaction and mechanism:
- 3-hydroxybenzoate + NADH + H+ + O2 = 2,5-dihydroxybenzoate + NAD+ + H2O (A-stereospecificity); Pseudomonas aeruginosa [You 1977]
- 3-hydroxybenzoate + NADH + H+ + O2 = 2,5-dihydroxybenzoate + NAD+ + H2O (Arg169 is essential for catalytic activity); Klebsiella oxytoca [Liu 2005]
- 3-hydroxybenzoate + NADH + H+ + O2 = 2,5-dihydroxybenzoate + NAD+ + H2O (catalytic mechanism involving FAD, overview); Corynebacterium glutamicum [Yang 2010]
- 3-hydroxybenzoate + NADH + H+ + O2 = 2,5-dihydroxybenzoate + NAD+ + H2O (mechanism); Burkholderia cepacia [Yu 1987]

Natural substrates and products:
- degradation of 2,5-xylenol and 3,5-xylenol in strain P25X depends on isozyme I, not isozyme II; Pseudomonas alcaligenes, Pseudomonas alcaligenes P25X [Gao 2005]
- 3-hydroxybenzoate + NAD(P)H + H+ + O2 -> gentisate + NAD(P)+ + H2O (the small catabolic gene cluster nagR2-orf2I''KL in strain CJ2 may be multifunctional and is essential for the degradation of 3-hydroxybenzoate; product: i.e. 2,5-dihydroxybenzoate); Polaromonas naphthalenivorans [Park 2007]
- 3-hydroxybenzoate + NAD(P)H + O2 -> 2,5-dihydroxybenzoate + NAD(P)+ + H2O (the enzyme is involved in the degradation of 2,5-xylenol and 3,5-xylenol via the gentisate pathway, overview); Pseudomonas alcaligenes, Pseudomonas alcaligenes P25X [Gao 2005]
- 3-hydroxybenzoate + NADH + H+ + O2 -> 2,5-dihydroxybenzoate + NAD+ + H2O; Rhodococcus jostii, Martelella sp. AD-3 [Sucharitakul 2012, Montersino 2013, Sucharitakul 2013, Westphal 2021, Chen 2018]
- 3-hydroxybenzoate + NADH + H+ + O2 -> 2,5-dihydroxybenzoate + NAD+ + H2O (NarX shows activity on 3-hydroxybenzoate rather than on salicylate); Rhodococcus sp., Rhodococcus sp. NCIMB 12038 [Liu 2010]
- 3-hydroxybenzoate + NADH + H+ + O2 -> 2,5-dihydroxybenzoate + NAD+ + H2O (product: i.e. gentisate); Corynebacterium glutamicum, Corynebacterium glutamicum ATCC 13032 [Yang 2010]
- 3-hydroxybenzoate + NADH + H+ + O2 -> 2,5-dihydroxybenzoate + NAD+ + H2O (the enzyme clearly prefers NADH as external electron donor over NADPH); Rhodococcus jostii [Montersino 2012]
- 3-hydroxybenzoate + NADH + O2 -> 2,5-dihydroxybenzoate + NAD+ + H2O (key role in metabolism of aromatic compounds); Micrococcus sp. [Rajasekharan 1990]
- 3-hydroxybenzoate + NADH + O2 -> 2,5-dihydroxybenzoate + NAD+ + H2O (product: i.e. gentisate); Klebsiella oxytoca [Liu 2005]
- 3-hydroxybenzoate + NADPH + H+ + O2 -> 2,5-dihydroxybenzoate + NADP+ + H2O; Rhodococcus sp., Rhodococcus sp. NCIMB 12038, Candida parapsilosis, Candida parapsilosis CDU1 [Liu 2010, Holesova 2011]
- 3-hydroxybenzoate + NADPH + H+ + O2 -> 2,5-dihydroxybenzoate + NADP+ + H2O (product: i.e. gentisate); Corynebacterium glutamicum, Corynebacterium glutamicum ATCC 13032 [Yang 2010]

Substrates and products:
- acts also on a number of analogs of 3-hydroxybenzoate substituted in the 2, 3, 5 and 6 positions; Micrococcus sp. [Rajasekharan 1990]
- no activity with 2,5-dihydroxybenzoate; Rhodococcus jostii [Montersino 2012]
- not: p-hydroxybenzoate; Micrococcus sp. [Rajasekharan 1990]
- not: salicylate; Micrococcus sp. [Rajasekharan 1990]
- the enzyme shows no salicylate 5-hydroxylase activity; Polaromonas naphthalenivorans [Park 2007]
- the purified H6-NarX protein shows no detectable activity against the 3HBA structural analogues, including 2-hydroxybenzoate, i.e. salicylate, 4-hydroxybenzoate, or 4-substituted derivatives (4-CH3, 4-NH2, and 4-NO2) of 3-hydroxybenzoate; Rhodococcus sp., Rhodococcus sp. NCIMB 12038 [Liu 2010]
- 2,3,4-trihydroxybenzoate + NADH + H+ + O2 -> 2,3,4,6-tetrahydroxybenzoate + NAD+ + H2O; Rhodococcus jostii [Montersino 2012]
- 2,3-dihydroxybenzoate + NADH + H+ + O2 -> 2,3,6-trihydroxybenzoate + NAD+ + H2O; Rhodococcus jostii [Montersino 2012]
- 2,3-dihydroxybenzoate + NADH + O2 -> 2,3,5-trihydroxybenzoate + NAD+ + H2O (10.5% of the reaction with 3-hydroxybenzoate); Pseudomonas aeruginosa, Pseudomonas aeruginosa T1 [Groseclose 1973]
- 3,4-dihydroxybenzoate + NADH + H+ + O2 -> ? (very poor substrate); Rhodococcus jostii [Montersino 2012]
- 3,4-dihydroxybenzoate + NADH + O2 -> 2,4,5-trihydroxybenzoate + NAD+ + H2O (9% of the reaction with 3-hydroxybenzoate); Pseudomonas aeruginosa, Pseudomonas aeruginosa T1 [Groseclose 1973]
- 3,5-dihydroxybenzoate + NADH + H+ + O2 -> 2,3,5,6-tetrahydroxybenzoate + NAD+ + H2O; Rhodococcus jostii [Montersino 2012]
- 3,5-dihydroxybenzoate + NADH + O2 -> 2,3,5-trihydroxybenzoate + NAD+ + H2O (7% of the reaction with 3-hydroxybenzoate); Pseudomonas aeruginosa, Pseudomonas aeruginosa T1 [Groseclose 1973]
- 3-aminobenzoate + NAD(P)H + O2 -> ?; Pseudomonas alcaligenes, Pseudomonas alcaligenes P25X [Gao 2005]
- 3-bromobenzoate + NAD(P)H + O2 -> ?; Pseudomonas alcaligenes, Pseudomonas alcaligenes P25X [Gao 2005]
- 3-chlorobenzoate + NAD(P)H + O2 -> ?; Pseudomonas alcaligenes [Gao 2005]
- 3-fluorobenzoate + NAD(P)H + O2 -> ?; Pseudomonas alcaligenes [Gao 2005]
- 3-hydroxy-3-methylbenzoate + NAD(P)H + O2 -> 2,5-dihydroxy-3-methylbenzoate + NAD(P)+ + H2O; Pseudomonas alcaligenes [Gao 2005]
- 3-hydroxy-4-aminobenzoate + NADH + H+ + O2 -> 4-amino-2,5-dihydroxybenzoate + NAD+ + H2O; Rhodococcus jostii [Montersino 2012]
- 3-hydroxy-4-methoxybenzoate + NADH + H+ + O2 -> 4-methoxy-2,5-dihydroxybenzoate + NAD+ + H2O; Rhodococcus jostii [Montersino 2012]
- 3-hydroxy-4-methylbenzoate + NAD(P)H + O2 -> 2,5-dihydroxy-4-methylbenzoate + NAD(P)+ + H2O (the substrate is an intermediate in the degradation of 2,5-xylenol, higher activity with the recombinant His-tagged enzyme compared to the native enzyme); Pseudomonas alcaligenes [Gao 2005]
- 3-hydroxy-4-methylbenzoate + NADH + H+ + O2 -> 4-methyl-2,5-dihydroxybenzoate + NAD+ + H2O; Rhodococcus jostii [Montersino 2012]
- 3-hydroxy-5-methylbenzoate + NAD(P)H + O2 -> 2,5-dihydroxy-3-methylbenzoate + NAD(P)+ + H2O (the substrate is an intermediate in the degradation of 3,5-xylenol, higher activity with the recombinant His-tagged enzyme compared to the native enzyme, preferred substrate); Pseudomonas alcaligenes [Gao 2005]
- 3-hydroxy-5-methylbenzoate + NADH + O2 -> 2,5-dihydroxy-3-methylbenzoate + NAD+ + H2O (31% of the reaction with 3-hydroxybenzoate); Pseudomonas aeruginosa, Pseudomonas aeruginosa T1 [Groseclose 1973]
- 3-hydroxybenzoate + NAD(P)H + H+ + O2 -> gentisate + NAD(P)+ + H2O (product: i.e. 2,5-dihydroxybenzoate); Polaromonas naphthalenivorans [Park 2007]
- 3-hydroxybenzoate + NAD(P)H + O2 -> 2,5-dihydroxybenzoate + NAD(P)+ + H2O (product: i.e. gentisate); Pseudomonas alcaligenes, Pseudomonas alcaligenes P25X [Gao 2005]
- 3-hydroxybenzoate + NADH + H+ + O2 -> 2,5-dihydroxybenzoate + NAD+ + H2O; Rhodococcus sp., Rhodococcus sp. NCIMB 12038, Rhodococcus jostii [Liu 2010, Sucharitakul 2016, Srisook 2014]
- 3-hydroxybenzoate + NADH + H+ + O2 <=> 2,5-dihydroxybenzoate + NAD+ + H2O; Polaromonas naphthalenivorans [Park 2007]
- 3-hydroxybenzoate + NADH + O2 -> 2,5-dihydroxybenzoate + NAD+ + H2O; Pseudomonas aeruginosa, Pseudomonas aeruginosa T1, Burkholderia cepacia, Klebsiella pneumoniae, Klebsiella pneumoniae M5a1, Micrococcus sp. [You 1977, Groseclose 1973, Wang 1987, Yu 1987, Suarez 1995, Sumathi 2000, Suresh 2001]
- 3-hydroxybenzoate + NADH + O2 -> 2,5-dihydroxybenzoate + NAD+ + H2O (strictly specific for 3-hydroxybenzoate); Micrococcus sp. [Rajasekharan 1990]
- 3-hydroxybenzoate + NADPH + H+ + O2 -> 2,5-dihydroxybenzoate + NADP+ + H2O (the enzyme clearly prefers NADH as external electron donor over NADPH); Rhodococcus jostii [Montersino 2012]
- 3-hydroxybenzoate + NADPH + H+ + O2 <=> 2,5-dihydroxybenzoate + NADP+ + H2O; Pseudomonas aeruginosa, Burkholderia cepacia, Klebsiella pneumoniae, Klebsiella pneumoniae M5a1 [Groseclose 1973, Wang 1987, Suarez 1995]
- 3-methylthiobenzoate + NAD(P)H + O2 -> ?; Pseudomonas alcaligenes [Gao 2005]
- 4-fluoro-3-hydroxybenzoate + NADH + O2 -> 4-fluoro-2,5-dihydroxybenzoate + NAD+ + H2O (36% of the reaction with 3-hydroxybenzoate); Pseudomonas aeruginosa [Groseclose 1973]

Cofactors:
- the enzyme harbors a phospholipid ligand. The purified enzyme obtained from expressing the gene encoding 3HB6H from Rhodococcus jostii RHA1 in the host Escherichia coli contains a mixture of phosphatidylglycerol and phosphatidylethanolamine, which are the major constituents of the cytoplasmic membrane of Escherichia coli. The enzyme that is produced in the host Rhodococcus jostii RHA#2 by employing a newly developed actinomycete expression system, contains phosphatidylinositol, which is a specific constituent of actinomycete membranes. The lipid cofactor stabilizes monomer-monomer contact; Rhodococcus jostii [Montersino 2017]
- FAD; Klebsiella pneumoniae, Rhodococcus erythropolis, Klebsiella oxytoca, Candida parapsilosis, Rhodococcus jostii [Suarez 1995, Suemori 1995, Liu 2005, Holesova 2011, Westphal 2021]
- FAD (0.9 mol of FAD per mol of enzyme); Pseudomonas aeruginosa [Groseclose 1973]
- FAD (1 mol FAD per mol enzyme, exogenous addition of FAD required to regenerate oxidized FAD during catalysis); Micrococcus sp. [Rajasekharan 1990]
- FAD (1 mol of FAD per mol of enzyme); Burkholderia cepacia [Wang 1987]
- FAD (3fold activation at 0.015 mM. Sequence analysis of FAD/NADPH-binding domain of Ncgl2923, overview); Corynebacterium glutamicum [Yang 2010]
- FAD (activates by 21%); Rhodococcus sp. [Liu 2010]
- FAD (bound to the enzyme); Polaromonas naphthalenivorans [Park 2007]
- FAD (dependent on); Rhodococcus jostii [Sucharitakul 2013]
- FAD (each subunit contains a tightly but non-covalently bound FAD); Rhodococcus jostii [Montersino 2013]
- FAD (flavoprotein); Pseudomonas aeruginosa, Burkholderia cepacia, Micrococcus sp., Rhodococcus jostii [Groseclose 1973, Wang 1987, Rajasekharan 1990, Sucharitakul 2016, Montersino 2017]
- FAD (residues 305, 306 and 308 are important for FAD binding. FAD concentration in the purified 3HB6H (0.29 mM) is 0.30 mM, and FAD/enzyme ratio is 1.02/0.05 determined by HPLC analysis); Martelella sp. AD-3 [Chen 2018]
- FAD (the enzyme contains a non-covalently bound FAD cofactor); Rhodococcus jostii [Montersino 2012]
- FAD (the enzyme contains one FAD per subunit); Rhodococcus jostii [Sucharitakul 2012]
- NADH; Pseudomonas aeruginosa, Burkholderia cepacia, Micrococcus sp., Klebsiella oxytoca, Polaromonas naphthalenivorans, Rhodococcus jostii, Martelella sp. AD-3 [You 1977, Groseclose 1973, Wang 1987, Yu 1987, Rajasekharan 1990, Suresh 2001, Liu 2005, Park 2007, Sucharitakul 2012, Montersino 2012, Montersino 2013, Sucharitakul 2013, Westphal 2021, Chen 2018]
- NADH (XlnD can utilize either NADH or NADPH as the electron donor, NADH is preferred); Pseudomonas alcaligenes [Gao 2005]
- NADH (dependent on, preferred cofactor); Corynebacterium glutamicum [Yang 2010]
- NADH (preferred cofactor); Rhodococcus sp. [Liu 2010]
- NADPH; Polaromonas naphthalenivorans, Candida parapsilosis [Park 2007, Holesova 2011]
- NADPH (NADH and NADPH utilized with similar efficiencies); Burkholderia cepacia, Klebsiella pneumoniae [Wang 1987, Suarez 1995]
- NADPH (XlnD can utilize either NADH or NADPH as the electron donor, NADH is preferred); Pseudomonas alcaligenes [Gao 2005]
- NADPH (can act instead of NADH, more slowly); Pseudomonas aeruginosa [Groseclose 1973]
- NADPH (less active than NADH); Corynebacterium glutamicum [Yang 2010]
- NADPH (results in 50% of the activity with NADH); Rhodococcus sp. [Liu 2010]
- NADPH (strict preference for NADH over NADPH); Micrococcus sp. [Rajasekharan 1990]

Metals and ions:
- enzyme activity is highest without salinity and metal salts. Ca2+ and Mn2+ have a poor effect on enzyme activity at 0.5 mM. With salinity ranging from 0 to 85.56 mM, the increase in salinity clearly causes decreased enzyme activity, 3% activity remaining at 85.56 mM salinity; Martelella sp. AD-3 [Chen 2018]
- no requirement for metal ions; Micrococcus sp. [Rajasekharan 1990]
- K+ (slight activation of 13% at 5 mM); Pseudomonas alcaligenes [Gao 2005]

Activators (+):
- enzyme activity is not stimulated by salicylate; Rhodococcus jostii [Montersino 2012]
- isozyme II is strictly inducible by specific aromatic substrates; Pseudomonas alcaligenes [Gao 2005]
- 2,5-Dihydroxybenzoate (i.e. gentisate, strongly stimulates the NADH oxidase activity of the enzyme); Rhodococcus jostii [Montersino 2012]
- 3-hydroxybenzoate (strongly stimulates activity); Rhodococcus jostii [Montersino 2012]

Inhibitors (-):
- Ca2+; Pseudomonas alcaligenes [Gao 2005]
- Cibacron blue (50% inhibition at 0.04 mM); Micrococcus sp. [Rajasekharan 1990]
- Cl-; Rhodococcus jostii [Montersino 2012]
- Co2+ (inhibits the enzyme activity at 0.5 mM by about 30%); Martelella sp. AD-3 [Chen 2018]
- Cu2+ (85% inhibition at 0.01 mM, inhibition can be reversed by thiol reagents); Micrococcus sp. [Rajasekharan 1990]
- Cu2+ (complete inhibition at 0.05 mM); Pseudomonas alcaligenes [Gao 2005]
- Cu2+ (inhibition at 0.02 mM, partially reversed by 2-mercaptoethanol); Klebsiella pneumoniae [Suarez 1995]
- Cu2+ (inhibits the enzyme activity at 0.5 mM by 83.2%); Martelella sp. AD-3 [Chen 2018]
- diethylpyrocarbonate (0.1 mM, reduced binding affinity of substrate); Micrococcus sp. [Suresh 2001]
- diethylpyrocarbonate (80% loss of activity after 12 min at 0.1 mM, pseudo-first-order kinetics, substrate protects, 0.1 M hydroxylamine restores 75-85% of enzyme activity); Micrococcus sp. [Sumathi 2000]
- Fe2+ (complete inhibition at 5 mM); Pseudomonas alcaligenes [Gao 2005]
- Fe2+ (inhibition at 0.02 mM, partially reversed by 2-mercaptoethanol); Klebsiella pneumoniae [Suarez 1995]
- Fe3+ (inhibits the enzyme activity at 0.5 mM by about 50%); Martelella sp. AD-3 [Chen 2018]
- Hg2+ (85% inhibition at 0.01 mM, inhibition can be reversed by thiol reagents); Micrococcus sp. [Rajasekharan 1990]
- Hg2+ (complete inhibition at 0.05 mM); Pseudomonas alcaligenes [Gao 2005]
- Hg2+ (inhibition at 0.02 mM, partially reversed by 2-mercaptoethanol); Klebsiella pneumoniae [Suarez 1995]
- Mg2+ (inhibits the enzyme activity at 0.5 mM by about 50%); Martelella sp. AD-3 [Chen 2018]
- Mn2+ (complete inhibition at 5 mM); Pseudomonas alcaligenes [Gao 2005]
- N-bromosuccinimide (0.04 mM, reduced binding affinity of substrate); Micrococcus sp. [Suresh 2001]
- N-bromosuccinimide (85-90% loss of activity at 0.04 mM, substrate protects, 10 mM N-acetylimidazole restores 85-90% of enzyme activity); Micrococcus sp. [Sumathi 2000]
- p-chloromercuribenzoate (at low concentrations); Micrococcus sp. [Rajasekharan 1990]
- Phenylglyoxal (1 mM, reduced binding affinity of substrate); Micrococcus sp. [Suresh 2001]
- Phenylglyoxal (70% loss of activity after 30 min at 0.5 mM, dialysis results in recovery of the enzyme, preincubation with the substrate causes significant protection); Micrococcus sp. [Sumathi 1998]
- Urea (70% loss of activity at 1 M); Micrococcus sp. [Suresh 2001]
- Zn2+; Pseudomonas alcaligenes [Gao 2005]
- Zn2+ (inhibits the enzyme activity at 0.5 mM by 77.4%); Martelella sp. AD-3 [Chen 2018]

KM:
- Km at various pH values; Micrococcus sp. [Suresh 2001]
- purified 3HB6H displays typical Michaelis-Menten kinetics, Lineweaver-Burk plots; Martelella sp. AD-3 [Chen 2018]
- 0.027 mM for 3-hydroxybenzoate (wild type enzyme, at pH 8.0 and 25°C); Rhodococcus jostii [Montersino 2013]
- 0.0337 mM for NADH (pH 8.0, 30°C, mutant A308G); Martelella sp. AD-3 [Chen 2018]
- 0.038 mM for 3-hydroxybenzoate (pH 8.0, 30°C, mutant A308G); Martelella sp. AD-3 [Chen 2018]
- 0.04 mM for NADH (cosubstrate 3-hydroxybenzoate); Burkholderia cepacia [Wang 1987]
- 0.046 mM for 3-hydroxybenzoate (in 50 mM Tris-SO4 (pH 8.0), at 25°C); Rhodococcus jostii [Montersino 2012]
- 0.046 mM for 3-hydroxybenzoate (pH 8, 25°C, native enzyme); Rhodococcus jostii [Srisook 2014]
- 0.046 mM for NADH; Burkholderia cepacia [Yu 1987]
- 0.0463 mM for 3-hydroxybenzoate (pH 8.0, 30°C, mutant Y306H); Martelella sp. AD-3 [Chen 2018]
- 0.048 mM for NADH (in 50 mM Tris-SO4 (pH 8.0), at 25°C); Rhodococcus jostii [Montersino 2012]
- 0.051 mM for 2,3-Dihydroxybenzoate (in 50 mM Tris-SO4 (pH 8.0), at 25°C); Rhodococcus jostii [Montersino 2012]
- 0.0534 mM for 3-hydroxybenzoate (recombinant enzyme, with NADH, pH 7.5, 25°C); Corynebacterium glutamicum [Yang 2010]
- 0.063 mM for 3-hydroxybenzoate (cosubstrate NADH); Micrococcus sp. [Rajasekharan 1990]
- 0.064 mM for NADPH (cosubstrate 3-hydroxybenzoate); Burkholderia cepacia [Wang 1987]
- 0.065 mM for 3-hydroxybenzoate (pH 8.0, 30°C, recombinant NagX, with NADH); Polaromonas naphthalenivorans [Park 2007]
- 0.07 mM for NADH; Klebsiella pneumoniae [Suarez 1995]
- 0.07 mM for NADPH; Klebsiella pneumoniae [Suarez 1995]
- 0.071 mM for 3-hydroxy-4-methylbenzoate (pH 7.5, 23°C, recombinant enzyme, cofactor NADPH); Pseudomonas alcaligenes [Gao 2005]
- 0.0726 mM for 3-hydroxybenzoate (pH 8.0, 30°C, recombinant wild-type enzyme); Martelella sp. AD-3 [Chen 2018]
- 0.079 mM for 3-hydroxybenzoate (pH 7.5, 23°C, recombinant enzyme, cofactor NADH); Pseudomonas alcaligenes [Gao 2005]
- 0.0867 mM for NADH (pH 8.0, 30°C, mutant Y221F); Martelella sp. AD-3 [Chen 2018]
- 0.0913 mM for 3-hydroxybenzoate (pH 8.0, 30°C, mutant Q305P); Martelella sp. AD-3 [Chen 2018]
- 0.095 mM for 3-hydroxy-4-methylbenzoate (pH 7.5, 23°C, recombinant enzyme, cofactor NADH); Pseudomonas alcaligenes [Gao 2005]
- 0.095 mM for NADH; Micrococcus sp. [Rajasekharan 1990]
- 0.0959 mM for NADH (pH 8.0, 30°C, mutant Q305P); Martelella sp. AD-3 [Chen 2018]
- 0.1037 mM for NADH (pH 8.0, 30°C, mutant Y306H); Martelella sp. AD-3 [Chen 2018]
- 0.1041 mM for NADH (pH 8.0, 30°C, recombinant enzyme); Martelella sp. AD-3 [Chen 2018]
- 0.108 mM for 3-hydroxybenzoate (pH 7.5, 23°C, recombinant enzyme, cofactor NADPH); Pseudomonas alcaligenes [Gao 2005]
- 0.13 mM for O2; Burkholderia cepacia [Yu 1987]
- 0.14 mM for 2,5-Dihydroxybenzoate (in 50 mM Tris-SO4 (pH 8.0), at 25°C); Rhodococcus jostii [Montersino 2012]
- 0.142 mM for 3-hydroxybenzoate (pH 8, 25°C, enzyme immobilized onto surface-functionalized electrospun polycaprolactone (PCL) fibers); Rhodococcus jostii [Srisook 2014]
- 0.16 mM for NADH; Pseudomonas aeruginosa [Groseclose 1973]
- 0.162 mM for 3-hydroxybenzoate (cosubstrate NADH); Burkholderia cepacia [Wang 1987]
- 0.1642 mM for 3-hydroxybenzoate (pH 8.0, 30°C, mutant Y221F); Martelella sp. AD-3 [Chen 2018]
- 0.168 mM for 3-hydroxybenzoate (cosubstrate NADPH); Burkholderia cepacia [Wang 1987]
- 0.186 mM for 3-hydroxybenzoate (mutant enzyme Y105F, at pH 8.0 and 25°C); Rhodococcus jostii [Montersino 2013]
- 0.19 mM for 3-hydroxybenzoate; Burkholderia cepacia [Yu 1987]
- 0.25 mM for 3,5-Dihydroxybenzoate (in 50 mM Tris-SO4 (pH 8.0), at 25°C); Rhodococcus jostii [Montersino 2012]
- 0.39 mM for NADPH (in 50 mM Tris-SO4 (pH 8.0), at 25°C); Rhodococcus jostii [Montersino 2012]
- 0.493 mM for NADH (pH 8.0, 30°C, recombinant NagX); Polaromonas naphthalenivorans [Park 2007]
- 0.8 mM for NADPH; Pseudomonas aeruginosa [Groseclose 1973]
- 0.86 mM for NADPH (pH 8.0, 30°C, recombinant NagX); Polaromonas naphthalenivorans [Park 2007]
- 2.5 mM for NADH (pH 8, 25°C, native enzyme); Rhodococcus jostii [Srisook 2014]

kcat:
- 0.0178 s-1 for 3-hydroxybenzoate (pH 8, 25°C, enzyme immobilized onto surface-functionalized electrospun polycaprolactone (PCL) fibers); Rhodococcus jostii [Srisook 2014]
- 1 s-1 for NADH (pH 8.0, 30°C, mutant Y221F); Martelella sp. AD-3 [Chen 2018]
- 1.5 s-1 for 3-hydroxybenzoate (pH 8.0, 30°C, mutant Y306H); Martelella sp. AD-3 [Chen 2018]
- 1.6 s-1 for 3-hydroxybenzoate (pH 8.0, 30°C, mutant Q305P); Martelella sp. AD-3 [Chen 2018]
- 1.6 s-1 for NADH (pH 8.0, 30°C, mutant Q305P); Martelella sp. AD-3 [Chen 2018]
- 1.6 s-1 for NADH (pH 8.0, 30°C, mutant Y306H); Martelella sp. AD-3 [Chen 2018]
- 1.7 s-1 for 3-hydroxybenzoate (pH 8.0, 30°C, mutant Y221F); Martelella sp. AD-3 [Chen 2018]
- 10 s-1 for 2,3-Dihydroxybenzoate (in 50 mM Tris-SO4 (pH 8.0), at 25°C); Rhodococcus jostii [Montersino 2012]
- 13 s-1 for 3,5-Dihydroxybenzoate (in 50 mM Tris-SO4 (pH 8.0), at 25°C); Rhodococcus jostii [Montersino 2012]
- 2 s-1 for NADH (pH 8.0, 30°C, mutant A308G); Martelella sp. AD-3 [Chen 2018]
- 2.3 s-1 for 3-hydroxybenzoate (pH 8.0, 30°C, mutant A308G); Martelella sp. AD-3 [Chen 2018]
- 21 s-1 for 3-hydroxybenzoate (pH 8, 25°C, native enzyme); Rhodococcus jostii [Srisook 2014]
- 3-6 s-1 for 3-hydroxybenzoate (wild type enzyme, at pH 8.0 and 25°C); Rhodococcus jostii [Montersino 2013]
- 35 s-1 for 3-hydroxybenzoate (in 50 mM Tris-SO4 (pH 8.0), at 25°C); Rhodococcus jostii [Montersino 2012]
- 41 s-1 for 3-hydroxybenzoate (mutant enzyme Y105F, at pH 8.0 and 25°C); Rhodococcus jostii [Montersino 2013]
- 5.7 s-1 for 3-hydroxybenzoate (pH 8.0, 30°C, recombinant wild-type enzyme); Martelella sp. AD-3 [Chen 2018]
- 6.49 s-1 for 3-hydroxybenzoate (in 100 mM Tris-H2SO4 (pH 8.0), at 4°C); Rhodococcus jostii [Sucharitakul 2013]
- 7 s-1 for 2,5-Dihydroxybenzoate (in 50 mM Tris-SO4 (pH 8.0), at 25°C); Rhodococcus jostii [Montersino 2012]
- 7.8 s-1 for NADH (pH 8.0, 30°C, recombinant enzyme); Martelella sp. AD-3 [Chen 2018]

kcat/KM:
- 10.35 mM-1 s-1 for 3-hydroxybenzoate (pH 8.0, 30°C, mutant Y221F); Martelella sp. AD-3 [Chen 2018]
- 11.53 mM-1 s-1 for NADH (pH 8.0, 30°C, mutant Y221F); Martelella sp. AD-3 [Chen 2018]
- 15.43 mM-1 s-1 for NADH (pH 8.0, 30°C, mutant Y306H); Martelella sp. AD-3 [Chen 2018]
- 16.68 mM-1 s-1 for NADH (pH 8.0, 30°C, mutant Q305P); Martelella sp. AD-3 [Chen 2018]
- 200 mM-1 s-1 for 2,3-Dihydroxybenzoate (in 50 mM Tris-SO4 (pH 8.0), at 25°C); Rhodococcus jostii [Montersino 2012]
- 32.4 mM-1 s-1 for 3-hydroxybenzoate (pH 8.0, 30°C, mutant Y306H); Martelella sp. AD-3 [Chen 2018]
- 50 mM-1 s-1 for 2,5-Dihydroxybenzoate (in 50 mM Tris-SO4 (pH 8.0), at 25°C); Rhodococcus jostii [Montersino 2012]
- 50 mM-1 s-1 for 3,5-Dihydroxybenzoate (in 50 mM Tris-SO4 (pH 8.0), at 25°C); Rhodococcus jostii [Montersino 2012]
- 59.35 mM-1 s-1 for NADH (pH 8.0, 30°C, mutant A308G); Martelella sp. AD-3 [Chen 2018]
- 60.53 mM-1 s-1 for 3-hydroxybenzoate (pH 8.0, 30°C, mutant A308G); Martelella sp. AD-3 [Chen 2018]
- 62.61 mM-1 s-1 for 3-hydroxybenzoate (pH 8.0, 30°C, mutant Q305P); Martelella sp. AD-3 [Chen 2018]
- 74.93 mM-1 s-1 for NADH (pH 8.0, 30°C, recombinant enzyme); Martelella sp. AD-3 [Chen 2018]
- 78.51 mM-1 s-1 for 3-hydroxybenzoate (pH 8.0, 30°C, recombinant wild-type enzyme); Martelella sp. AD-3 [Chen 2018]
- 800 mM-1 s-1 for 3-hydroxybenzoate (in 50 mM Tris-SO4 (pH 8.0), at 25°C); Rhodococcus jostii [Montersino 2012]

Specific activity:
- 0.53 µmol/min/mg (recombinant wild-type enzyme); Klebsiella oxytoca [Liu 2005]
- 1.63 µmol/min/mg (recombinant His-tagged enzyme, substrate 3-hydroxy-5-methylbenzoate); Pseudomonas alcaligenes [Gao 2005]
- 21.4 µmol/min/mg; Micrococcus sp. [Rajasekharan 1990]
- 23.7 µmol/min/mg; Burkholderia cepacia [Wang 1987]
- 24 µmol/min/mg; Pseudomonas aeruginosa [Groseclose 1973]
- 24 µmol/min/mg (after purification, in 50 mM Tris-SO4 (pH 8.0), at 25°C); Rhodococcus jostii [Montersino 2012]
- 25.2 µmol/min/mg (purified recombinant enzyme, pH 8.0, 37°C); Martelella sp. AD-3 [Chen 2018]
- 5.8 µmol/min/mg (purified recombinant His-tagged NarX, pH 7.4, 30°C); Rhodococcus sp. [Liu 2010]
- 6 µmol/min/mg (crude extract, in 50 mM Tris-SO4 (pH 8.0), at 25°C); Rhodococcus jostii [Montersino 2012]
- 6.92 µmol/min/mg (purified recombinant enzyme, with NADH, pH 7.5, 25°C); Corynebacterium glutamicum [Yang 2010]
- 8.42 µmol/min/mg; Klebsiella pneumoniae [Suarez 1995]

Function:
- 3-hydroxybenzoate 6-hydroxylase (3HB6H) structure analysis and comparison with structures of several FAD-dependent 4-hydroxybenzoate hydroxylases, homology modeling, detailed overview. FAD-dependent hydroxybenzoate hydroxylase enzymes structure comparisons; Rhodococcus jostii [Westphal 2021]
- residues Tyr221 and Gln305 of 3HB6H from Martelella sp. strain AD-3 are involved in substrate binding; Martelella sp. AD-3 [Chen 2018]
- strain NCIMB 12038 utilizes naphthalene as a sole source of carbon and energy, and degrades naphthalene via salicylate and gentisate. The strain can also use salicylate, i.e. 3-hydroxybenzoate, as sole source of energy and carbon; Rhodococcus sp. [Liu 2010]
- evolution (evolutionary relationship between the NAD(P)H-dependent FAD-containing 4-hydroxybenzoate hydroxylases and phylogenetic analysis of group A FPMOs, overview); Rhodococcus jostii [Westphal 2021]
- evolution (sequence comparisons and phylogenetic analysis, phylogenetic tree is constructed with 3-hydroxybenzoate 6-hydroxylases, salicylate 1-hydroxylases and 3-hydroxybenzoate 4-hydroxylases from other 17 strains and confirmed that it is most closely related to 3HB6H from Pseudomonas alcaligenes strain NCIMB 9867); Martelella sp. AD-3 [Chen 2018]
- metabolism (3-hydroxybenzoate 6-hydroxylase can convert 3-hydroxybenzoate which is an important intermediate in the biodegradation of many aromatic hydrocarbons. 3-Hydroxybenzoate is metabolized by entering the TCA cycle through the gentisate pathway); Martelella sp. AD-3 [Chen 2018]
- metabolism (NarX is involved in 3-hydroxybenzoate catabolism, organization of the 3HBA-gentisate catabolic cluster, overview); Rhodococcus sp. [Liu 2010]
- metabolism (strain ATCC 13032 metabolizes 3-hydroxybenzoate, the 3-hydroxybenzoate 6-hydroxylase is involved in the initial step of 3-hydroxybenzoate catabolismate via gentisate); Corynebacterium glutamicum [Yang 2010]
- metabolism (the enzyme catalyzes a key step in the catabolism of lignin-derived aromatic compounds); Rhodococcus jostii [Montersino 2017]
- physiological function (3-hydroxybenzoate 6-hydroxylase, an NADH-dependent flavoprotein, can convert 3-hydroxybenzoate which is an important intermediate in the biodegradation of many aromatic hydrocarbons); Martelella sp. AD-3 [Chen 2018]
- physiological function (the enzyme catalyzes the NADH-dependent conversion of 3-hydroxybenzoate to gentisate); Corynebacterium glutamicum [Yang 2010]

References:
[You 1977] You, K.S.; Arnold, L.J.; Kaplan, N.O. The stereospecificity of bacterial external flavoprotein monooxygenases for nicotinamide adenine dinucleotide (1977), Arch. Biochem. Biophys., 180, 550-554.
[Groseclose 1973] Groseclose, E.E.; Ribbons, D.W. 3-Hydroxybenzoate 6-hydroxylase from Pseudomonas aeruginosa (1973), Biochem. Biophys. Res. Commun., 55, 897-903.
[Wang 1987] Wang, L.H.; Hamzah, R.Y.; Yu, Y.; Tu, S.C. Pseudomonas cepacia 3-hydroxybenzoate 6-hydroxylase: induction, purification, and characterization (1987), Biochemistry, 26, 1099-1104.
[Yu 1987] Yu, Y.; Wang, L.H.; Tu, S.C. Pseudomonas cepacia 3-hydroxybenzoate 6-hydroxylase: stereochemistry, isotope effects, and kinetic mechanism (1987), Biochemistry, 26, 1105-1110.
[Rajasekharan 1990] Rajasekharan, S.; Rajasekharan, R.; Vaidyanathan, C.S. Substrate-mediated purification and characterization of a 3-hydroxybenzoic acid-6-hydroxylase from Micrococcus (1990), Arch. Biochem. Biophys., 278, 21-25.
[Suarez 1995] Suarez, M.; Ferrer, E.; Garrido-Pertierra, A.; Martin, M. Purification and characterization of the 3-hydroxybenzoate-6-hydroxylase from Klebsiella pneumoniae (1995), FEMS Microbiol. Lett., 126, 283-290.
[Suemori 1995] Suemori, A.; Nakajima, K.; Kurane, R.; Nakamura, Y. Physicochemical and immunochemical characterization of salicylate 5-hydroxylase, m-hydroxybenzoate 6-hydroxylase and p-hydroxybenzoate 3-hydroxylase from Rhodococcus erythropolis (1995), Biotechnol. Lett., 17, 1063-1068.
[Sumathi 1998] Sumathi, S.; Dasgupta, D.; Vaidyanathan, C.S. Chemical modification of 3-HBA-6-hydroxylase by phenylglyoxal: kinetic and physicochemical studies on the modified enzyme (1998), Indian J. Biochem. Biophys., 35, 266-272.
[Sumathi 2000] Sumathi, S.; Dasgupta, D. Reactivity of 3-HBA-6-hydroxylase with diethylpyrocarbonate and N-bromosuccinimide: Effect of chemical modifications on kinetic and spectral properties of the enzyme (2000), Biotechnol. Prog., 16, 577-582.
[Suresh 2001] Suresh, S.; Dasgupta, D. Interaction of 3-hydroxybenzoate with 3-hydroxybenzoate-6-hydroxylase (2001), Biotechnol. Prog., 17, 1026-1031.
[Liu 2005] Liu, D.Q.; Liu, H.; Gao, X.L.; Leak, D.J.; Zhou, N.Y. Arg169 is essential for catalytic activity of 3-hydroxybenzoate 6-hydroxylase from Klebsiella pneumoniae M5a1 (2005), Microbiol. Res., 160, 53-59.
[Gao 2005] Gao, X.; Tan, C.L.; Yeo, C.C.; Poh, C.L. Molecular and biochemical characterization of the xlnD-encoded 3-hydroxybenzoate 6-hydroxylase involved in the degradation of 2,5-xylenol via the gentisate pathway in Pseudomonas alcaligenes NCIMB 9867 (2005), J. Bacteriol., 187, 7696-7702.
[Park 2007] Park, M.; Jeon, Y.; Jang, H.H.; Ro, H.S.; Park, W.; Madsen, E.L.; Jeon, C.O. Molecular and biochemical characterization of 3-hydroxybenzoate 6-hydroxylase from Polaromonas naphthalenivorans CJ2 (2007), Appl. Environ. Microbiol., 73, 5146-5152.
[Liu 2010] Liu, T.T.; Xu, Y.; Liu, H.; Luo, S.; Yin, Y.J.; Liu, S.J.; Zhou, N.Y. Functional characterization of a gene cluster involved in gentisate catabolism in Rhodococcus sp. strain NCIMB 12038 (2010), Appl. Microbiol. Biotechnol., 90, 671-678.
[Yang 2010] Yang, Y.F.; Zhang, J.J.; Wang, S.H.; Zhou, N.Y. Purification and characterization of the ncgl2923-encoded 3-hydroxybenzoate 6-hydroxylase from Corynebacterium glutamicum (2010), J. Basic Microbiol., 50, 599-604.
[Sucharitakul 2012] Sucharitakul, J.; Wongnate, T.; Montersino, S.; van Berkel, W.J.; Chaiyen, P. Reduction kinetics of 3-hydroxybenzoate 6-hydroxylase from Rhodococcus jostii RHA1 (2012), Biochemistry, 51, 4309-4321.
[Montersino 2012] Montersino, S.; van Berkel, W.J. Functional annotation and characterization of 3-hydroxybenzoate 6-hydroxylase from Rhodococcus jostii RHA1 (2012), Biochim. Biophys. Acta, 1824, 433-442.
[Montersino 2013] Montersino, S.; Orru, R.; Barendregt, A.; Westphal, A.H.; van Duijn, E.; Mattevi, A.; van Berkel, W.J. Crystal structure of 3-hydroxybenzoate 6-hydroxylase uncovers lipid-assisted flavoprotein strategy for regioselective aromatic hydroxylation (2013), J. Biol. Chem., 288, 26235-26245.
[Sucharitakul 2013] Sucharitakul, J.; Tongsook, C.; Pakotiprapha, D.; van Berkel, W.J.; Chaiyen, P. The reaction kinetics of 3-hydroxybenzoate 6-hydroxylase from Rhodoccocus jostii RHA1 provide an understanding of the para-hydroxylation enzyme catalytic cycle (2013), J. Biol. Chem., 288, 35210-35221.
[Holesova 2011] Holesova, Z.; Jakubkova, M.; Zavadiakova, I.; Zeman, I.; Tomaska, L.; Nosek, J. Gentisate and 3-oxoadipate pathways in the yeast Candida parapsilosis: identification and functional analysis of the genes coding for 3-hydroxybenzoate 6-hydroxylase and 4-hydroxybenzoate 1-hydroxylase (2011), Microbiology, 157, 2152-2163.
[Sucharitakul 2016] Sucharitakul, J.; Medhanavyn, D.; Pakotiprapha, D.; van Berkel, W.J.; Chaiyen, P. Tyr217 and His213 are important for substrate binding and hydroxylation of 3-hydroxybenzoate 6-hydroxylase from Rhodococcus jostii RHA1 (2016), FEBS J., 283, 860-881 .
[Montersino 2017] Montersino, S.; Te Poele, E.; Orru, R.; Westphal, A.H.; Barendregt, A.; Heck, A.J.R.; van der Geize, R.; Dijkhuizen, L.; Mattevi, A.; van Berkel, W.J.H. 3-Hydroxybenzoate 6-hydroxylase from Rhodococcus jostii RHA1 contains a phosphatidylinositol cofactor (2017), Front. Microbiol., 8, 1110 .
[Srisook 2014] Srisook, T.; Vongsetskul, T.; Sucharitakul, J.; Chaiyen, P.; Tangboriboonrat, P. Immobilization of 3-hydroxybenzoate 6-hydroxylase onto functionalized electrospun polycaprolactone ultrafine fibers A novel heterogeneous catalyst (2014), React. Funct. Polym., 82, 41-46 .
[Westphal 2021] Westphal, A.H.; Tischler, D.; van Berkel, W.J.H. Natural diversity of FAD-dependent 4-hydroxybenzoate hydroxylases (2021), Arch. Biochem. Biophys., 702, 108820 .
[Chen 2018] Chen, X.; Tang, H.; Liu, Y.; Xu, P.; Xue, Y.; Lin, K.; Cui, C. Purification and initial characterization of 3-hydroxybenzoate 6-hydroxylase from a halophilic Martelella strain AD-3 (2018), Front. Microbiol., 9, 1335 .